MNXR179993: L-1-Pyrroline-3-hydroxy-5-carboxylate:NAD+ oxidoreductase

Reaction: NADH + (4S)-4-hydroxy-L-glutamate + ADP = (3R,5S)-1-pyrroline-3-hydroxy-5-carboxylate + NAD(+) + 2 H2O
Not balanced or not checked.
EC numbers: 1.5.1.12 (Transferred entry: 1.2.1.88)

The same reaction in each source database:
- ModelSEED rxn31682 (L-1-Pyrroline-3-hydroxy-5-carboxylate:NAD+ oxidoreductase; R04444_c): 2 H2O + NAD + 3-Hydroxy-L-1-pyrroline-5-carboxylate = NADH + ADP + L-erythro-4-Hydroxyglutamate
